Reaction: NADH + H(+) + codeinone = codeine + NAD(+)
Mass and charge balanced.
Compounds:
- NADH (MNXM10; chebi:57945), C21H27N7O14P2, charge -2, SMILES NC(=O)C1=CN([C@@H]2O[C@H](COP(=O)([O-])OP(=O)([O-])OC[C@H]3O[C@@H](N4C=NC5=C4N=CN=C5N)[C@H](O)[C@@H]3O)[C@@H](O)[C@H]2O)C=CC1
- H(+) (MNXM1; mnx:PROTON), H, charge 1, SMILES [H+]
- codeinone (MNXM726877; chebi:58473), C18H20NO3, charge 1, SMILES COC1=C2O[C@H]3C(=O)C=C[C@H]4[C@H]5CC(=C2[C@@]34CC[NH+]5C)C=C1
- codeine (MNXM729654; chebi:57871), C18H22NO3, charge 1, SMILES COC1=CC=C2C[C@@H]3[C@@H]4C=C[C@H](O)[C@@H]5OC1=C2[C@]45CC[NH+]3C
- NAD(+) (MNXM8; chebi:57540), C21H26N7O14P2, charge -1, SMILES NC(=O)C1=CC=C[N+]([C@@H]2O[C@H](COP(=O)([O-])OP(=O)([O-])OC[C@H]3O[C@@H](N4C=NC5=C4N=CN=C5N)[C@H](O)[C@@H]3O)[C@@H](O)[C@H]2O)=C1

The same reaction in each source database:
- SABIO-RK: NAD+ + Codeine = NADH + H+ + 7,8-Didehydro-4,5-epoxy-3-methoxy-17-methoxy-(5_)-morphinan-6-one

Names: morphine 6-dehydrogenase
EC numbers: 1.1.1.218 (morphine 6-dehydrogenase)
Source identifiers: SABIO-RK 10016
MetaNetX MNXR129361
